L-arginine biosynthesis in Neisseria animalis

Class: Amino-acid biosynthesis

Sub-pathway: L-arginine from L-ornithine and carbamoyl phosphate
Step 1 of 3: Ornithine carbamoyltransferase, gene argF, UniProt O86376, EC 2.1.3.3
  carbamoyl phosphate + L-ornithine = L-citrulline + phosphate + H(+) [RHEA:19513]
  Location: Cytoplasm
